Drug: Oriental bezoar (JP18)
KEGG drug D06721
Also called: Powdered oriental bezoar (Non-JPS)

Properties:
  Source: Bos taurus
  Component: Bilirubin, Bile acid, Biliverdin, Cholic acid, Deoxycholic acid, Chenodeoxycholic acid, Alanine, Glycine, Taurine, Aspartic acid, Arginine, Leucine, Methionine

Efficacy:
  Antipyretic, Antispasmodic, Cardiotonic, Choleretic, Sedative

Classification:
  Therapeutic category of drugs in Japan > 5  Crude drugs and Chinese medicine formulations > 51  Crude drugs > 510  Crude drugs > 5100  Crude drugs
  Classification of Japanese OTC drugs > Agents for nervous and sensory systems > 01 Cold remedy (oral use)
  Classification of Japanese OTC drugs > Agents for nervous and sensory systems > 07 Tranquilizers for children
  Classification of Japanese OTC drugs > Agents for circulatory system and blood > 21 Cardiotonics (Senso containing drugs)
  Classification of Japanese OTC drugs > Nourishing tonics and health supplements > 43 Vitamin containing supplements
  Risk category of Japanese OTC drugs > Third-class OTC drugs > Crude drugs > Oriental bezoar
  Traditional Chinese Medicine in Japan > Crude drugs > Other drugs > Drugs for resuscitation
  Crude drugs > Animals > Mammals
  Drugs listed in the Japanese Pharmacopoeia > Crude drugs
  Drugs listed in the Japanese Pharmacopoeia > Crude drugs (non-JPS)

Comment:
  Bovidae (Cattle family) Oriental bezoar
  Major component: Bile acid
  Powdered product: Standards for non-pharmacopoeial crude drugs
  Therapeutic category: 5100
  Product: D06721<JP>

Cross-references:
  PubChem: 47208372
